enabled by PXP3 Scer
Organism: Saccharomyces cerevisiae S288C
Type: Gene Ontology causal activity model
Gene products: PXP3

Other statements:
- PXP3 (located in peroxisome) [PMID 36164978]